MNXR176369: RXN-12344.c

Reaction: Glucuronoxylan-Oligosaccharides = Glucuronoxylans + H2O
Not balanced or not checked.
Compounds:
- Glucuronoxylan-Oligosaccharides (MNXM731912; seedM:cpd27175), C22H33O19*2, charge -1, SMILES [*]O[C@@H]1OC[C@@H](O[C@@H]2OC[C@@H](O[C@@H]3OC[C@@H](O[*])[C@H](O)[C@H]3O)[C@H](O)[C@H]2O[C@H]2O[C@H](C(=O)[O-])[C@@H](OC)[C@H](O)[C@H]2O)[C@H](O)[C@H]1O
- Glucuronoxylans (MNXM739941; seedM:cpd27176), C32H46O29*2, charge -2, SMILES [*]O[C@@H]1OC[C@@H](O[C@@H]2OC[C@@H](O[C@@H]3OC[C@@H](O[C@@H]4OC[C@@H](O[*])[C@H](O[C@H]5O[C@H](C(=O)[O-])[C@@H](O)[C@H](O)[C@H]5O)[C@H]4O)[C@H](O)[C@H]3O[C@H]3O[C@H](C(=O)[O-])[C@@H](O)[C@H](O)[C@H]3O)[C@H](O)[C@H]2O)[C@H](O)[C@H]1O
- H2O (WATER; mnx:WATER), H2O, charge 0, SMILES [H]O[H]
EC numbers: 3.2.1.136 (glucuronoarabinoxylan endo-1,4-beta-xylanase)

The same reaction in each source database:
- ModelSEED rxn22788 (RXN-12344.c): H2O + Glucuronoxylans = Glucuronoxylan-Oligosaccharides
- ModelSEED rxn22789 (RXN-12344.e): H2O + Glucuronoxylans = Glucuronoxylan-Oligosaccharides
